microRNA: hsa-miR-511-5p
Species: Homo sapiens
Database: DIANA-TarBase

Experimentally supported targets (157):
FEM1B ZFR UBAP2L BRD4 STK3 NDEL1 AKAP9 FLNA MORC3 ZC3H15 MKI67 CENPF TGFBR1 DOCK1 CCND1 CLDN11 C9orf85 PLK2 HGF RCHY1 COBLL1 ZNF354B ZDHHC5 ERGIC3 ATP1A1
SUPT6H KLK1 SMC1A KDM4C DYNC1H1 DKK1 ATP5F1C CHAC1 ZBTB38 PDCL2 TRIB1 GOLGA4 SP140L RPS24 TAF1 CMTM4 NFIC ZNF711 SLC35D1 FADS1 POC1B U2SURP NCOA3 SDC4 PHACTR1
CDK13 ATXN7L1 BTG1 RALGAPA2 MTRR ERLIN2 SLC44A1 REEP3 CADM1 PRKDC FILIP1L COPG1 ARLN TNFAIP3 RABEP1 USP7 VTCN1 FAM117B CILK1 JMJD1C TUT4 RBM26 MAP2 KAT6B SEPTIN2
USP34 ADSS2 COL5A2 SYNE1 NT5DC1 ITPRID2 TACC1 REV1 CHD8 LNPEP HDAC2 PLAT UBL3 ETS1 ANXA1 NCOR2 GFOD2 CALM1 NRXN2 JCAD LITAF MAP1B SERPINE1 TTN PCDHGC3
CCSER2 TGFBR2 CTDSP2 CBR4 LRTM3 RLIM STAT6 PTPMT1 RPL31 FN1 NAV1 MTPN ARFGEF1 RRM1 MME ATRX SERTAD2 ZFYVE9 VEGFA MXI1 SH3YL1 ZNF281 RB1CC1 GUCY1A1 BMPR2
SVEP1 SYT13 CDC14A ZBTB7A QSOX1 CADPS2 SPART NPIPB5 ATP9A PRMT9 BCLAF1 TNFSF15 NIPA1 HMGA2 ADNP LRRFIP1 WAPL RTCB LIF DDX3X MCL1 IPO7 CLTC FAM111A SACM1L
IGFBP3 ZER1 MAP1A ZNF622 NUCLEOLIN ARHGEF28 ST14
